MNXR119317: 3-sulfanylpropanoate:oxygen oxidoreductase

Reaction: 3-sulfanylpropanoate (MNXM10054) + O2 (MNXM735438) = 3-sulfinopropanoate (MNXM147381) + H(+) (MNXM1)
Mass and charge balanced.
Compounds:
- 3-sulfanylpropanoate (MNXM10054; chebi:86386), C3H5O2S, charge -1, SMILES O=C([O-])CCS
- O2 (MNXM735438; chebi:15379), O2, charge 0, SMILES O=O
- 3-sulfinopropanoate (MNXM147381; chebi:137673), C3H4O4S, charge -2, SMILES O=C([O-])CCS(=O)[O-]
- H(+) (MNXM1; mnx:PROTON), H, charge 1, SMILES [H+]
EC numbers: 1.13.11.91 (3-mercaptopropionate dioxygenase)

The same reaction in each source database:
- KEGG R12662 (3-sulfanylpropanoate:oxygen oxidoreductase): 3-Sulfanylpropanoate + Oxygen <=> 3-Sulfinopropanoate
- MetaCyc RXN-15364: 3-sulfanylpropanoate + dioxygen => 3-sulfinopropanoate + H+
- Rhea 53776: 3-sulfanylpropanoate + O2 = 3-sulfinopropanoate + H(+)
- ModelSEED rxn46795: O2 + 3-mercaptopropanoic acid = H+ + 3-sulfinopropanoate
